Text mining of the figure suggests these Homo sapiens genes: RBPJ, HES5, HES1

Caption: Tat promotes astrogliogenesis over neurogenesis through its binding to Notch to activate the Notch signaling pathway. Tat binds to the Notch extracellular domain and leads to cleavage of Notch intracellular domain (NICD) by γ-secretase. NICD translocates to the nucleus and binds to the Rbpj binding site on the Hes1 promoter, dissociates the co-repressor (CoR), and recruits the co-activator (CoA) to transactivate downstream molecular Hes1 expression. Activation of Notch signaling is sufficient to favor astrogliogenesis over neurogenesis
Paper: Doxycycline-inducible and astrocyte-specific HIV-1 Tat transgenic mice (iTat) as an HIV/neuroAIDS model. Dianne Langford, et al. J Neurovirol. 2018 Apr;24(2):168-179. PMC6444363, F6
Pathway figure: Tat promotes astrogliogenesis over neurogenesis through its binding to Notch to activate the Notch signaling pathway
